Organism: Ruegeria pomeroyi (strain ATCC 700808 / DSM 15171 / DSS-3) (Silicibacter pomeroyi)

Sub-pathway: XMP from xanthine
Step 1 of 1: Xanthine-guanine phosphoribosyltransferase, gene gpt (SPO2143), UniProt Q5LRI5, EC 2.4.2.-, 2.4.2.22
  guanine + 5-phospho-alpha-D-ribose 1-diphosphate => GMP + diphosphate [RHEA:25424]
  xanthine + 5-phospho-alpha-D-ribose 1-diphosphate => XMP + diphosphate [RHEA:10800]
  hypoxanthine + 5-phospho-alpha-D-ribose 1-diphosphate => IMP + diphosphate [RHEA:17973]
  Cofactors: Mg(2+)
  Location: Cell inner membrane; Peripheral membrane protein
  Function: Purine salvage pathway enzyme that catalyzes the transfer of the ribosyl-5-phosphate group from 5-phospho-alpha-D-ribose 1-diphosphate (PRPP) to the N9 position of the 6-oxopurines guanine and xanthine to form the corresponding ribonucleotides GMP (guanosine 5'-monophosphate) and XMP (xanthosine 5'-monophosphate), with the release of PPi. To a lesser extent, also acts on hypoxanthine.
  Evidence for the pathway: by sequence model

Pathway: XMP biosynthesis via salvage pathway (purine metabolism) in Ruegeria pomeroyi (strain ATCC 700808 / DSM 15171 / DSS-3) (Silicibacter pomeroyi).
